5-methoxy-N,N-diisopropyltryptamine
Rattus norvegicus, Comparative Toxicogenomics Database, MeSH C033696

Interactions in context:
- CYP2D1 protein results in increased metabolism of 5-methoxy-N,N-diisopropyltryptamine (PMID 18191824)
- CYP2D2 protein results in increased metabolism of 5-methoxy-N,N-diisopropyltryptamine (PMID 18191824)
